One subsystem of OptFlux repository model iCyc792, a genome-scale metabolic model of an organism that the file does not name: 3 reactions and 3 genes.
The model file names no subsystems; reactions are grouped by the subsystem or pathway that their identifiers have in BiGG, VMH, KEGG or MetaCyc, so a group may be only a fragment of its pathway.

1. UDP-2,3-bis(3-hydroxytetradecanoyl)-beta-D-glucosamine:2,3-bis-(3-, EC 2.4.1.182
   UDP-2,3-bis(3-hydroxytetradecanoyl)glucosamine + Lipid X => H+ + UDP + Lipid A disaccharide  (cytosol)
   Genes: PCC7424_5044

2. (R)-3-Hydroxytetradecanoly-[acyl-carrier-protein]:UDP-N-acetyl-, EC 2.3.1.129
   UDP-N-acetylglucosamine + HMA => ACP + UDP-3-O-(beta-hydroxymyristoyl)-N-acetylglucosamine  (cytosol)
   Genes: PCC7424_5045

3. UDP-3-O-acetylglucosamine deacetylase, EC 3.5.1.-
   H2O + UDP-3-O-(beta-hydroxymyristoyl)-N-acetylglucosamine => Acetate + UDP-3-O-(beta-hydroxymyristoyl)-D-glucosamine  (cytosol)
   Genes: PCC7424_2607

Subsystem: Lipopolysaccharide biosynthesis